RHEA:35951: 7,8-dihydropterin-6-yl-methyl-4-(beta-D-ribofuranosyl)aminobenzene 5'-phosphate synthase

Enzyme classification: EC 2.5.1.105, 7,8-dihydropterin-6-yl-methyl-4-(beta-D-ribofuranosyl)aminobenzene 5'-phosphate synthase
Equation: 4-(beta-D-ribofuranosyl)aminobenzene 5'-phosphate + (7,8-dihydropterin-6-yl)methyl diphosphate = N-[(7,8-dihydropterin-6-yl)methyl]-4-(beta-D-ribofuranosyl)aniline 5'-phosphate + diphosphate
Left side:
- 4-(beta-D-ribofuranosyl)aminobenzene 5'-phosphate [4-(β-D-ribofuranosyl)aminobenzene 5'-phosphate(2−)]: CHEBI:72778; formula C11H14NO7P, charge -2; SMILES Nc1ccc([C@@H]2O[C@H](COP(=O)([O-])[O-])[C@@H](O)[C@H]2O)cc1
- (7,8-dihydropterin-6-yl)methyl diphosphate [(7,8-dihydropterin-6-yl)methyl diphosphate(3−)]: CHEBI:72950; formula C7H8N5O8P2, charge -3; SMILES Nc1nc2c(c(=O)[nH]1)N=C(COP(=O)([O-])OP(=O)([O-])[O-])CN2
Right side:
- N-[(7,8-dihydropterin-6-yl)methyl]-4-(beta-D-ribofuranosyl)aniline 5'-phosphate [N-[(7,8-dihydropterin-6-yl)methyl]-4-(β-D-ribofuranosyl)aniline 5'-phosphate(2−)]: CHEBI:72951; formula C18H21N6O8P, charge -2; SMILES Nc1nc2c(c(=O)[nH]1)N=C(CNc1ccc([C@@H]3O[C@H](COP(=O)([O-])[O-])[C@@H](O)[C@H]3O)cc1)CN2
- diphosphate [diphosphate(3−)]: CHEBI:33019; formula HO7P2, charge -3; SMILES O=P([O-])([O-])OP(=O)([O-])O
Reaction SMILES (left to right): NC1=CC=C([C@@H]2O[C@H](COP(=O)([O-])[O-])[C@@H](O)[C@H]2O)C=C1.NC1=NC2=C(N=C(COP(=O)([O-])OP(=O)([O-])[O-])CN2)C(=O)N1>>NC1=NC2=C(N=C(CNC3=CC=C([C@@H]4O[C@H](COP(=O)([O-])[O-])[C@@H](O)[C@H]4O)C=C3)CN2)C(=O)N1.O=P([O-])([O-])OP(=O)([O-])O
Status: approved, chemically balanced.
Gene Ontology function: GO:0102041 7,8-dihydropterin-6-yl-methyl-4-(beta-D-ribofuranosyl)aminobenzene 5'-phosphate synthase activity
Cross-references: MetaCyc RXN-10009; KEGG R10339

Enzymes curated in Swiss-Prot (1 proteins, 1 organisms):
- Methanocaldococcus jannaschii (strain ATCC 43067 / DSM 2661 / JAL-1 / JCM 10045 / NBRC 100440) (Methanococcus jannaschii): MJ0301, 7,8-dihydropterin-6-methyl-4-(beta-D-ribofuranosyl)-aminobenzene-5'-phosphate synthase (Q57749; experimental; PMID:10426953)

Literature: PMID:10426953
